phloridzin biosynthesis

Organisms with evidence: Malus domestica, Malus hupehensis, Malus pumila, Malus sp.
Source: MetaCyc

Identifier: PWY-6515
Pathway class: Flavonoid Biosynthesis
Expected taxonomic range: Viridiplantae
Expected taxonomic range: Viridiplantae
References: PMID 20356611, 20410591

Summary:
phlorizin is a phenylproponoid derivative also known as phloretin 2-beta glucoside, it is a dihydrochalcone and the structure closely resembles the precursors chalcones [PMID 20356611]. phlorizin was first discovered in 1835 as a bitter tasting compound in barks of apple trees. Its distribution in the plant kingdom seems more widely present in the Malus species. Tissue distribution of the compound differs considerably; in Malus pumila and Lithocarpus polystachyus it mainly exists in fruits, in Malus hupehensis it is found in the stem and root barks, young leaves and fruits. The root bark contained more of it than the stem bark [PMID 20410591]. In Malus domestica, 90% of the soluble phenolics in the leaves is that of the dihydrochalcone phlorizin.

This compound has been used for medicinal properties for a long time, modern medicine uses it in the control of blood sugar levels, protective agent to the heart from scavenging oxygen free radicals and antioxidant injuries. Studies have also shown that phlorizin has estrogenic and antiestrogenic activities [PMID 20410591]. Dihydrochalcones are related to flavonoids but very less is known about their biosynthetic route, some enzymes have been cloned and it seems to depend on the presence of a dehydrogenase that can convert the substrate 4-dihydrocoumaroyl-CoA from 4-coumaryl-CoA. No phlorizin biosynthesis occurs in Pyrus communis which is a closely related species of apples. This is due to the absence of the enzyme capable of catalyzing the first step of the biosynthesis namely the formation of 4-dihydrocoumaroyl-CoA from 4-coumaryl-CoA [Gosch09].

Steps:
1. (E)-4-coumaroyl-CoA + NADPH + H+ => dihydro-4-coumaroyl-CoA + NADP+ (EC 1.3.1.117; RXN-11467)
   enzyme: 4-coumaroyl-CoA reductase, gene not recorded
2. dihydro-4-coumaroyl-CoA + 3 malonyl-CoA + 3 H+ => phloretin + 4 coenzyme A + 3 CO2 (EC 2.3.1.74; RXN-11468)
   enzyme: phloretin synthase [Malus x domestica], encoded by CHS (A7MAS4)
3. UDP-α-D-glucose + phloretin => phlorizin + UDP (EC 2.4.1.357; RXN-11465)
   enzyme: phloretin UDP-glycosyltransferase [Malus x domestica], encoded by PGT1 (B3TKC8)

Genes (2): CHS, PGT1
